RHEA:23752: undecaprenol kinase

Enzyme classification: EC 2.7.1.66, undecaprenol kinase
Equation: all-trans-undecaprenol + ATP = all-trans-undecaprenyl phosphate + ADP + H(+)
Left side:
- all-trans-undecaprenol: CHEBI:16591; formula C55H90O, charge 0; SMILES CC(C)=CCC/C(C)=C/CC/C(C)=C/CC/C(C)=C/CC/C(C)=C/CC/C(C)=C/CC/C(C)=C/CC/C(C)=C/CC/C(C)=C/CC/C(C)=C/CC/C(C)=C/CO
- ATP [ATP(4−)]: CHEBI:30616; formula C10H12N5O13P3, charge -4; SMILES Nc1ncnc2c1ncn2[C@@H]1O[C@H](COP(=O)([O-])OP(=O)([O-])OP(=O)([O-])[O-])[C@@H](O)[C@H]1O
Right side:
- all-trans-undecaprenyl phosphate [undecaprenyl phosphate(2−)]: CHEBI:57654; formula C55H89O4P, charge -2; SMILES CC(C)=CCC/C(C)=C/CC/C(C)=C/CC/C(C)=C/CC/C(C)=C/CC/C(C)=C/CC/C(C)=C/CC/C(C)=C/CC/C(C)=C/CC/C(C)=C/CC/C(C)=C/COP(=O)([O-])[O-]
- ADP [ADP(3−)]: CHEBI:456216; formula C10H12N5O10P2, charge -3; SMILES Nc1ncnc2c1ncn2[C@@H]1O[C@H](COP(=O)([O-])OP(=O)([O-])[O-])[C@@H](O)[C@H]1O
- H(+) [hydron]: CHEBI:15378; formula H, charge 1; SMILES [H+]
Reaction SMILES (left to right): CC(C)=CCC/C(C)=C/CC/C(C)=C/CC/C(C)=C/CC/C(C)=C/CC/C(C)=C/CC/C(C)=C/CC/C(C)=C/CC/C(C)=C/CC/C(C)=C/CC/C(C)=C/CO.NC1=NC=NC2=C1N=CN2[C@@H]1O[C@H](COP(=O)([O-])OP(=O)([O-])OP(=O)([O-])[O-])[C@@H](O)[C@H]1O>>CC(C)=CCC/C(C)=C/CC/C(C)=C/CC/C(C)=C/CC/C(C)=C/CC/C(C)=C/CC/C(C)=C/CC/C(C)=C/CC/C(C)=C/CC/C(C)=C/CC/C(C)=C/COP(=O)([O-])[O-].NC1=NC=NC2=C1N=CN2[C@@H]1O[C@H](COP(=O)([O-])OP(=O)([O-])[O-])[C@@H](O)[C@H]1O.[H+]
Status: approved, chemically balanced.
Gene Ontology function: GO:0036432 all-trans undecaprenol kinase activity
Cross-references: KEGG R05626; MetaCyc UNDECAPRENOL-KINASE-RXN

Literature: PMID:17535816, PMID:4248528, PMID:12654811
